A KEGG ortholog group

## Diseases
  Nephronophthisis (H00537)

## Functional classification
  KEGG Orthology (KO) > Brite Hierarchies > Protein families: genetic information processing > Chromosome and associated proteins
  KEGG Orthology (KO) > Brite Hierarchies > Protein families: signaling and cellular processes > Cilium and associated proteins
  Chromosome and associated proteins > Eukaryotic type > Centrosome formation proteins > Centriole proteins
  Cilium and associated proteins > Primary cilia and associated proteins > Other primary cilia associated proteins

This ortholog is centrosomal protein CEP164.
KEGG ortholog K16462
Symbol: CEP164

## Genes in model organisms
  Homo sapiens (human): CEP164
  Mus musculus (house mouse): Cep164
  Drosophila melanogaster (fruit fly): Cep164
  Rattus norvegicus (rat): Cep164

## References
  Chaki M et al. Exome capture reveals ZNF423 and CEP164 mutations, linking renal ciliopathies to DNA damage response signaling. Cell 150:533-48 (2012) doi:10.1016/j.cell.2012.06.028
  Graser S et al. Cep164, a novel centriole appendage protein required for primary cilium formation. J Cell Biol 179:321-30 (2007) doi:10.1083/jcb.200707181
